Organism: Heliobacterium modesticaldum (strain ATCC 51547 / Ice1)

Sub-pathway: L-isoleucine from 2-oxobutanoate
Step 2 of 4: Ketol-acid reductoisomerase (NADP(+)), gene ilvC (Helmi_14600), UniProt B0TCQ9, EC 1.1.1.86
  (2R)-2,3-dihydroxy-3-methylbutanoate + NADP(+) = (2S)-2-acetolactate + NADPH + H(+) [RHEA:22068]
  (2R,3R)-2,3-dihydroxy-3-methylpentanoate + NADP(+) = (S)-2-ethyl-2-hydroxy-3-oxobutanoate + NADPH + H(+) [RHEA:13493]
  Cofactors: Mg(2+)
  Function: Involved in the biosynthesis of branched-chain amino acids (BCAA). Catalyzes an alkyl-migration followed by a ketol-acid reduction of (S)-2-acetolactate (S2AL) to yield (R)-2,3-dihydroxy-isovalerate. In the isomerase reaction, S2AL is rearranged via a Mg-dependent methyl migration to produce 3-hydroxy-3-methyl-2-ketobutyrate (HMKB). In the reductase reaction, this 2-ketoacid undergoes a metal-dependent reduction by NADPH to yield (R)-2,3-dihydroxy-isovalerate.
  Evidence for the pathway: by sequence model

Pathway: L-isoleucine biosynthesis (amino-acid biosynthesis) in Heliobacterium modesticaldum (strain ATCC 51547 / Ice1).
